Caption: Etiology of hyperhomocysteinemia (HHcy). (A) Methionine cycle is a source of homocysteine, which is further metabolized via transsulfuration and remethylation pathways. Around 50% homocysteine is cycled via transsulfuration pathway to produce cysteine, while the remaining 50% is re-methylated back to methionine via the folate 1-carbon cycle. (B) The range of homocysteine levels in healthy vs. disease states. (C) Major causes of hyperhomocysteinemia. (D) Management of hyperhomocysteinemic conditions via supplementation with vitamins B6, B9, and B12. CBS, cystathionine-β-synthase; CSE, cystathionine γ-lyase.
Paper: Restoration of skeletal muscle homeostasis by hydrogen sulfide during hyperhomocysteinemia-mediated oxidative/ER stress condition. Avisek Majumder, et al. Can J Physiol Pharmacol. 2019 Jun;97(6):441-456. PMC6719301, F1
Pathway figure: Etiology of hyperhomocysteinemia (HHcy)
